MNXR176124: RXN-11664.c

Reaction: 2-(glutathion-S-yl)-2-(1H-indol-3-yl)acetonitrile (MNXM11869) + H2O (WATER) = 2-(glycyl-L-cystein-S-yl)-2-(1H-indol-3-yl)acetonitrile (MNXM11870) + glycine (MNXM29)
Not balanced or not checked.

The same reaction in each source database:
- ModelSEED rxn22034 (RXN-11664.c): H2O + 2-amino-4-({1-[(carboxymethyl)carbamoyl]-2-{[cyano(1H-indol-3-yl)methyl]sulfanyl}ethyl}carbamoyl)butanoic acid = Glycine + 2-amino-4-[(1-carboxy-2-{[cyano(1H-indol-3-yl)methyl]sulfanyl}ethyl)carbamoyl]butanoic acid
